Organism: Escherichia coli (strain UTI89 / UPEC)

Member: L-fucose mutarotase, gene fucU (UTI89_C3176), UniProt Q1R7N6, EC 5.1.3.29
  alpha-L-fucose = beta-L-fucose [RHEA:25580]
  Location: Cytoplasm
  Evidence for the pathway: by sequence model

Pathway: L-fucose metabolism (carbohydrate metabolism) in Escherichia coli (strain UTI89 / UPEC).
